Organism: Homo sapiens

Complexes listed under this subunit:
1. [this subunit], USP25 [PDB; PDB:5gp7]
2. PAGE4 x2, [this subunit] x2 [PDB; PDB:6urq]
3. [this subunit] x2 [PDB; PDB:4n3r, PDB:4msg, PDB:7kkp, PDB:4krs, PDB:4li8, PDB:7kko, PDB:4i9i, PDB:4oa7]

Subunit: TNKS